Pathway figure: Efficient PHB accumulation requires a match between acetyl-CoA (AcCoA) and electrons
Paper: Design and thermodynamic analysis of a pathway enabling anaerobic production of poly-3-hydroxybutyrate in Escherichia coli. Karel Olavarria, et al. Synth Syst Biotechnol. 2023 Dec;8(4):NA. PMC10562921, F1
Candidate Homo sapiens genes, from OCR of the figure and alias matching: GBA1, GBA1LP, GBA3, ATP8A2, WDTC1, BGN, GPI, PGPEP1, PFKL, PFKM, PFKP, FBP1, FOLR1, FOLR2, FUBP1, RAB14, ABCD1, TPI1, TKTL1, TKT, F11, PTCRA, NDUFAB1, CPAT1, GAPDH, GAPDHP44, ENO1, ENO2, ENO3, ENO4, VCAN, PHKA2, PAEP, PREP, PTPN22, PFN2, ACAA1, PHB1

Caption: Efficient PHB accumulation requires a match between acetyl-CoA (AcCoA) and electrons. A: In E. coli wild type, glucose is oxidized through the Embden-Meyerhof-Parnas (EMP) and/or the Entner-Doudoroff (ED) pathways. The numbers represent the relative metabolic fluxes through the EMP (red) and the ED (blue) pathways, respect to one molecule of oxidized glucose. The harvested ATP is “consumed” in an ATP hydrolysis reaction, mimicking the ATP consumed for maintenance or other metabolic processes. Names of the metabolites and enzymes are detailed in the Supplementary Material. B: It is possible to see that, either using the EMP (red arrow) or the ED pathway (blue arrows), there is a mismatch between the catabolic supply of AcCoA and reducing equivalents and the demand of AcCoA and reducing equivalents of the PHB synthesis pathway: for every two molecules of AcCoA generated, four pairs of electrons must be harvested by NAD, NADP or released as formate/H2. However, only one NAD(P)H is re-oxidized during the synthesis of 3-(R)-hydroxybutyrate (the monomer of the PHB). The other molecules of NAD(P)H have to be re-oxidized in processes delivering electrons outside of the cells (respiration or fermentation). Circles represent enzymatic steps catalyzed by oxido-reductases. C: Proposed engineered pathway enabling an efficient anaerobic conversion of glucose to PHB. Due to the combination of reactions from the Embden-Meyerhof-Parnas and the Non-Oxidative Glycolysis pathways, we nicknamed this engineered pathway as NOGEMP. Note that all the reducing equivalents coming from the carbon source can be harvested in the product, approaching the maximum theoretical product yield. Names of the metabolites and enzymes are detailed in the Supplementary Material.
